LY 379268
Rattus norvegicus, Comparative Toxicogenomics Database, MeSH C118218

LY 379268 results in increased phosphorylation of protein:
- Bad, Map3k5, Mapk1, Mapk3 (PMID 17293559)

LY 379268 results in increased expression of protein:
- Bcl2l1 (PMID 17293559)

Interactions in context:
- 2-(4-morpholinyl)-8-phenyl-4H-1-benzopyran-4-one inhibits the reaction [LY 379268 results in increased phosphorylation of BAD protein] (PMID 17293559)
- U 0126 inhibits the reaction [LY 379268 results in increased phosphorylation of BAD protein] (PMID 17293559)
- 2-(4-morpholinyl)-8-phenyl-4H-1-benzopyran-4-one inhibits the reaction [LY 379268 results in increased expression of BCL2L1 protein] (PMID 17293559)
- 2-(4-morpholinyl)-8-phenyl-4H-1-benzopyran-4-one inhibits the reaction [LY 379268 inhibits the reaction [[Oxygen deficiency co-treated with Glucose deficiency] results in increased activity of CASP3 protein]] (PMID 17293559)
- LY 379268 inhibits the reaction [[Oxygen deficiency co-treated with Glucose deficiency] results in increased activity of CASP3 protein] (PMID 17293559)
- U 0126 inhibits the reaction [LY 379268 inhibits the reaction [[Oxygen deficiency co-treated with Glucose deficiency] results in increased activity of CASP3 protein]] (PMID 17293559)
- 2-(4-morpholinyl)-8-phenyl-4H-1-benzopyran-4-one inhibits the reaction [LY 379268 results in increased phosphorylation of MAPK1 protein] (PMID 17293559)
- LY 341495 inhibits the reaction [LY 379268 results in increased phosphorylation of MAPK1 protein] (PMID 17293559)
- Pertussis Toxin inhibits the reaction [LY 379268 results in increased phosphorylation of MAPK1 protein] (PMID 17293559)
- U 0126 inhibits the reaction [LY 379268 results in increased phosphorylation of MAPK1 protein] (PMID 17293559)
- 2-(4-morpholinyl)-8-phenyl-4H-1-benzopyran-4-one inhibits the reaction [LY 379268 results in increased phosphorylation of MAPK3 protein] (PMID 17293559)
- LY 341495 inhibits the reaction [LY 379268 results in increased phosphorylation of MAPK3 protein] (PMID 17293559)
- Pertussis Toxin inhibits the reaction [LY 379268 results in increased phosphorylation of MAPK3 protein] (PMID 17293559)
- U 0126 inhibits the reaction [LY 379268 results in increased phosphorylation of MAPK3 protein] (PMID 17293559)
- LY 379268 inhibits the reaction [bisphenol A results in decreased expression of NR3C1 mRNA] (PMID 25812946)

Effects on cell and tissue processes:
- LY 379268 inhibits the reaction [melamine affects action potential initiation], in Prefrontal Cortex, Neurons (PMID 34280503)
- LY 379268 inhibits the reaction [melamine affects learning], in Peritoneal Cavity (PMID 33243008)
- LY 379268 inhibits the reaction [melamine affects learning], in CA1 Region, Hippocampal (PMID 33243008)
- LY 379268 inhibits the reaction [melamine affects memory] (PMID 34280503)
- 2-(4-morpholinyl)-8-phenyl-4H-1-benzopyran-4-one inhibits the reaction [LY 379268 inhibits the reaction [[Oxygen deficiency co-treated with Glucose deficiency] results in increased positive regulation of apoptotic process]], in Astrocytes, Cells, Cultured (PMID 17293559)
- LY 341495 inhibits the reaction [LY 379268 inhibits the reaction [[Oxygen deficiency co-treated with Glucose deficiency] results in increased positive regulation of apoptotic process]], in Astrocytes, Cells, Cultured (PMID 17293559)
- LY 379268 inhibits the reaction [[Oxygen deficiency co-treated with Glucose deficiency] results in increased positive regulation of apoptotic process], in Astrocytes, Cells, Cultured (PMID 17293559)
- Pertussis Toxin inhibits the reaction [LY 379268 inhibits the reaction [[Oxygen deficiency co-treated with Glucose deficiency] results in increased positive regulation of apoptotic process]], in Astrocytes, Cells, Cultured (PMID 17293559)
- U 0126 inhibits the reaction [LY 379268 inhibits the reaction [[Oxygen deficiency co-treated with Glucose deficiency] results in increased positive regulation of apoptotic process]], in Astrocytes, Cells, Cultured (PMID 17293559)
